iECW_1372: Glycerophospholipid Metabolism (part 1 of 2)
Organism: Escherichia coli W
246 reactions and 24 genes.

1. Acyl-(acyl carrier protein):phosphate acyltransferase (C12:0) (ACPPAT120)
   Dodecanoyl-ACP (n-C12:0ACP) + H+ + Phosphate => Acyl carrier protein + Dodecanoly-phosphate (n-C12:0)  (cytosol)
   Genes: acpP and plsX

2. Acyl-phosphate:glycerol-3-phosphate acyltransferase (C12:0) (APG3PAT120)
   Dodecanoly-phosphate (n-C12:0) + Glycerol 3-phosphate => 1-dodecanoyl-sn-glycerol 3-phosphate + H+ + Phosphate  (cytosol)
   Genes: ygiH

3. 1-tetradecanoyl-sn-glycerol 3-phosphate O-acyltransferase (n-C12:0) (AGPAT120), EC 2.3.1.51
   1-dodecanoyl-sn-glycerol 3-phosphate + Dodecanoyl-ACP (n-C12:0ACP) => Acyl carrier protein + 1,2-didodecanoyl-sn-glycerol 3-phosphate  (cytosol)
   Genes: plsC

4. CDP-diacylglycerol synthetase (n-C12:0) (DASYN120), EC 2.7.7.41
   CTP + H+ + 1,2-didodecanoyl-sn-glycerol 3-phosphate => CDP-1,2-didodecanoylglycerol + Diphosphate  (cytosol)
   Genes: cdsA

5. CDP-Diacylglycerol pyrophostatase (n-C12:0) (CDAPPA120), EC 3.6.1.26
   CDP-1,2-didodecanoylglycerol + H2O => CMP + 2 H+ + 1,2-didodecanoyl-sn-glycerol 3-phosphate  (cytosol)
   Genes: cdh

6. Phosphatidate phosphatase (n-C12:0) (PAPA120)
   H2O + 1,2-didodecanoyl-sn-glycerol 3-phosphate => 1,2-Diacyl-sn-glycerol (didodecanoyl, n-C12:0) + Phosphate  (cytosol)
   Genes: pgpB

7. Diacylglycerol kinase (n-C12:0) (DAGK120)
   1,2-Diacyl-sn-glycerol (didodecanoyl, n-C12:0) + ATP => ADP + H+ + 1,2-didodecanoyl-sn-glycerol 3-phosphate  (cytosol)
   Genes: dgkA

8. Phosphatidylglycerol synthase (n-C12:0) (PGSA120), EC 2.7.8.5
   CDP-1,2-didodecanoylglycerol + Glycerol 3-phosphate => CMP + H+ + Phosphatidylglycerophosphate (didodecanoyl, n-C12:0)  (cytosol)
   Genes: pgsA

9. Phosphatidylglycerol phosphate phosphatase (n-C14:0) (PGPP120), EC 3.1.3.27
   H2O + Phosphatidylglycerophosphate (didodecanoyl, n-C12:0) => Phosphatidylglycerol (didodecanoyl, n-C12:0) + Phosphate  (cytosol)
   Genes: pgpB or pgpA

10. Lysophospholipase L2 (acyltransferase, 2-acyl-glycerophosphoethanolamine, n-C12:0) (LPLIPAL2ATE120)
   2-Acyl-sn-glycero-3-phosphoethanolamine (n-C12:0) + Phosphatidylglycerol (didodecanoyl, n-C12:0) => Acyl phosphatidylglycerol (n-C12:0) + Sn-Glycero-3-phosphoethanolamine  (cytosol)
   Genes: pldB

11. Glycerophosphodiester phosphodiesterase (Glycerophosphoethanolamine) (GPDDA2), EC 3.1.4.46, 3.1.4.2
   Sn-Glycero-3-phosphoethanolamine + H2O => Ethanolamine + Glycerol 3-phosphate + H+  (cytosol)
   Genes: ugpQ

12. Acyl-phosphate:glycerol-3-phosphate acyltransferase (C14:0) (APG3PAT140)
   Glycerol 3-phosphate + Tetradecanoyl-phosphate (n-C14:0) => 1-tetradecanoyl-sn-glycerol 3-phosphate + H+ + Phosphate  (cytosol)
   Genes: ygiH

13. 1-tetradecanoyl-sn-glycerol 3-phosphate O-acyltransferase (n-C14:0) (AGPAT140), EC 2.3.1.51
   1-tetradecanoyl-sn-glycerol 3-phosphate + Myristoyl-ACP (n-C14:0ACP) => Acyl carrier protein + 1,2-ditetradecanoyl-sn-glycerol 3-phosphate  (cytosol)
   Genes: plsC

14. CDP-diacylglycerol synthetase (n-C14:0) (DASYN140), EC 2.7.7.41
   CTP + H+ + 1,2-ditetradecanoyl-sn-glycerol 3-phosphate => CDP-1,2-ditetradecanoylglycerol + Diphosphate  (cytosol)
   Genes: cdsA

15. CDP-Diacylglycerol pyrophostatase (n-C14:0) (CDAPPA140), EC 3.6.1.26
   CDP-1,2-ditetradecanoylglycerol + H2O => CMP + 2 H+ + 1,2-ditetradecanoyl-sn-glycerol 3-phosphate  (cytosol)
   Genes: cdh

16. Phosphatidate phosphatase (n-C14:0) (PAPA140)
   H2O + 1,2-ditetradecanoyl-sn-glycerol 3-phosphate => 1,2-Diacyl-sn-glycerol (ditetradecanoyl, n-C14:0) + Phosphate  (cytosol)
   Genes: pgpB

17. Diacylglycerol kinase (n-C14:0) (DAGK140)
   1,2-Diacyl-sn-glycerol (ditetradecanoyl, n-C14:0) + ATP => ADP + H+ + 1,2-ditetradecanoyl-sn-glycerol 3-phosphate  (cytosol)
   Genes: dgkA

18. Phosphatidylglycerol synthase (n-C14:0) (PGSA140)
   CDP-1,2-ditetradecanoylglycerol + Glycerol 3-phosphate => CMP + H+ + Phosphatidylglycerophosphate (ditetradecanoyl, n-C14:0)  (cytosol)
   Genes: pgsA

19. Phosphatidylglycerol phosphate phosphatase (n-C14:0) (PGPP140)
   H2O + Phosphatidylglycerophosphate (ditetradecanoyl, n-C14:0) => Phosphatidylglycerol (ditetradecanoyl, n-C14:0) + Phosphate  (cytosol)
   Genes: pgpB or pgpA

20. Lysophospholipase L2 (acyltransferase, 2-acyl-glycerophosphoethanolamine, n-C14:0) (LPLIPAL2ATE140)
   2-Acyl-sn-glycero-3-phosphoethanolamine (n-C14:0) + Phosphatidylglycerol (ditetradecanoyl, n-C14:0) => Acyl phosphatidylglycerol (n-C14:0) + Sn-Glycero-3-phosphoethanolamine  (cytosol)
   Genes: pldB

21. Lysophospholipase L2 (acyltransferase, 2-acyl-glycerophosphoglycerol, n-C14:0) (LPLIPAL2ATG140)
   2-Acyl-sn-glycero-3-phosphoglycerol (n-C14:0) + Phosphatidylglycerol (ditetradecanoyl, n-C14:0) => Acyl phosphatidylglycerol (n-C14:0) + Glycerophosphoglycerol  (cytosol)
   Genes: pldB

22. Glycerophosphodiester phosphodiesterase (Glycerophosphoglycerol) (GPDDA4), EC 3.1.4.46
   Glycerophosphoglycerol + H2O => Glycerol 3-phosphate + Glycerol + H+  (cytosol)
   Genes: ugpQ

23. Acyl-phosphate:glycerol-3-phosphate acyltransferase (C14:1) (APG3PAT141)
   Glycerol 3-phosphate + Tetradecanoyl-phosphate (n-C14:1) => 1-tetradec-7-enoyl-sn-glycerol 3-phosphate + H+ + Phosphate  (cytosol)
   Genes: ygiH

24. 1-tetradec-7-enoyl-sn-glycerol 3-phosphate O-acyltransferase (n-C14:1) (AGPAT141), EC 2.3.1.51
   1-tetradec-7-enoyl-sn-glycerol 3-phosphate + Cis-tetradec-7-enoyl-[acyl-carrier protein] (n-C14:1) => Acyl carrier protein + 1,2-ditetradec-7-enoyl-sn-glycerol 3-phosphate  (cytosol)
   Genes: plsC

25. CDP-diacylglycerol synthetase (n-C14:1) (DASYN141), EC 2.7.7.41
   CTP + H+ + 1,2-ditetradec-7-enoyl-sn-glycerol 3-phosphate => CDP-1,2-ditetradec-7-enoylglycerol + Diphosphate  (cytosol)
   Genes: cdsA

26. CDP-Diacylglycerol pyrophostatase (n-C14:1) (CDAPPA141), EC 3.6.1.26
   CDP-1,2-ditetradec-7-enoylglycerol + H2O => CMP + 2 H+ + 1,2-ditetradec-7-enoyl-sn-glycerol 3-phosphate  (cytosol)
   Genes: cdh

27. Phosphatidate phosphatase (n-C14:1) (PAPA141)
   H2O + 1,2-ditetradec-7-enoyl-sn-glycerol 3-phosphate => 1,2-Diacyl-sn-glycerol (ditetradec-7-enoyl, n-C14:1) + Phosphate  (cytosol)
   Genes: pgpB

28. Diacylglycerol kinase (n-C14:1) (DAGK141)
   1,2-Diacyl-sn-glycerol (ditetradec-7-enoyl, n-C14:1) + ATP => ADP + H+ + 1,2-ditetradec-7-enoyl-sn-glycerol 3-phosphate  (cytosol)
   Genes: dgkA

29. Phosphatidylglycerol synthase (n-C14:1) (PGSA141)
   CDP-1,2-ditetradec-7-enoylglycerol + Glycerol 3-phosphate => CMP + H+ + Phosphatidylglycerophosphate (ditetradec-7-enoyl, n-C14:1)  (cytosol)
   Genes: pgsA

30. Phosphatidylglycerol phosphate phosphatase (n-C14:1) (PGPP141)
   H2O + Phosphatidylglycerophosphate (ditetradec-7-enoyl, n-C14:1) => Phosphatidylglycerol (ditetradec-7-enoyl, n-C14:1) + Phosphate  (cytosol)
   Genes: pgpB or pgpA

31. Lysophospholipase L2 (acyltransferase, 2-acyl-glycerophosphoethanolamine, n-C14:1) (LPLIPAL2ATE141)
   2-Acyl-sn-glycero-3-phosphoethanolamine (n-C14:1) + Phosphatidylglycerol (ditetradec-7-enoyl, n-C14:1) => Acyl phosphatidylglycerol (n-C14:1) + Sn-Glycero-3-phosphoethanolamine  (cytosol)
   Genes: pldB

32. Lysophospholipase L2 (acyltransferase, 2-acyl-glycerophosphoglycerol, n-C14:1) (LPLIPAL2ATG141)
   2-Acyl-sn-glycero-3-phosphoglycerol (n-C14:1) + Phosphatidylglycerol (ditetradec-7-enoyl, n-C14:1) => Acyl phosphatidylglycerol (n-C14:1) + Glycerophosphoglycerol  (cytosol)
   Genes: pldB

33. Phosphatidylserine syntase (n-C14:1) (PSSA141)
   CDP-1,2-ditetradec-7-enoylglycerol + L-Serine => CMP + H+ + Phosphatidylserine (ditetradec-7-enoyl, n-C14:1)  (cytosol)
   Genes: pssA

34. Phosphatidylserine decarboxylase (n-C14:1) (PSD141)
   H+ + Phosphatidylserine (ditetradec-7-enoyl, n-C14:1) => CO2 + Phosphatidylethanolamine (ditetradec-7-enoyl, n-C14:1)  (cytosol)
   Genes: psd

35. Acyl-phosphate:glycerol-3-phosphate acyltransferase (C16:0) (APG3PAT160)
   Glycerol 3-phosphate + Hexadecanoyl-phosphate (n-C16:0) => 1-hexadecanoyl-sn-glycerol 3-phosphate + H+ + Phosphate  (cytosol)
   Genes: ygiH

36. 1-hexadecanoyl-sn-glycerol 3-phosphate O-acyltransferase (n-C16:0) (AGPAT160), EC 2.3.1.51
   1-hexadecanoyl-sn-glycerol 3-phosphate + Palmitoyl-ACP (n-C16:0ACP) => Acyl carrier protein + 1,2-dihexadecanoyl-sn-glycerol 3-phosphate  (cytosol)
   Genes: plsC

37. CDP-diacylglycerol synthetase (n-C16:0) (DASYN160), EC 2.7.7.41
   CTP + H+ + 1,2-dihexadecanoyl-sn-glycerol 3-phosphate => CDP-1,2-dihexadecanoylglycerol + Diphosphate  (cytosol)
   Genes: cdsA

38. CDP-Diacylglycerol pyrophostatase (n-C16:0) (CDAPPA160), EC 3.6.1.26
   CDP-1,2-dihexadecanoylglycerol + H2O => CMP + 2 H+ + 1,2-dihexadecanoyl-sn-glycerol 3-phosphate  (cytosol)
   Genes: cdh

39. Phosphatidate phosphatase (n-C16:0) (PAPA160), EC 3.1.3.4
   H2O + 1,2-dihexadecanoyl-sn-glycerol 3-phosphate => 1,2-Diacyl-sn-glycerol (dihexadecanoyl, n-C16:0) + Phosphate  (cytosol)
   Genes: pgpB

40. Diacylglycerol kinase (n-C16:0) (DAGK160), EC 2.7.1.107
   1,2-Diacyl-sn-glycerol (dihexadecanoyl, n-C16:0) + ATP => ADP + H+ + 1,2-dihexadecanoyl-sn-glycerol 3-phosphate  (cytosol)
   Genes: dgkA

41. Phosphatidylglycerol synthase (n-C16:0) (PGSA160), EC 2.7.8.5
   CDP-1,2-dihexadecanoylglycerol + Glycerol 3-phosphate => CMP + H+ + Phosphatidylglycerophosphate (dihexadecanoyl, n-C16:0)  (cytosol)
   Genes: pgsA

42. Phosphatidylglycerol phosphate phosphatase (n-C16:0) (PGPP160), EC 3.1.3.27
   H2O + Phosphatidylglycerophosphate (dihexadecanoyl, n-C16:0) => Phosphatidylglycerol (dihexadecanoyl, n-C16:0) + Phosphate  (cytosol)
   Genes: pgpA or pgpB

43. Lysophospholipase L2 (acyltransferase, 2-acyl-glycerophosphoethanolamine, n-C16:0) (LPLIPAL2ATE160)
   2-Acyl-sn-glycero-3-phosphoethanolamine (n-C16:0) + Phosphatidylglycerol (dihexadecanoyl, n-C16:0) => Acyl phosphatidylglycerol (n-C16:0) + Sn-Glycero-3-phosphoethanolamine  (cytosol)
   Genes: pldB

44. Lysophospholipase L2 (acyltransferase, 2-acyl-glycerophosphoglycerol, n-C16:0) (LPLIPAL2ATG160)
   2-Acyl-sn-glycero-3-phosphoglycerol (n-C16:0) + Phosphatidylglycerol (dihexadecanoyl, n-C16:0) => Acyl phosphatidylglycerol (n-C16:0) + Glycerophosphoglycerol  (cytosol)
   Genes: pldB

45. Phosphatidylserine syntase (n-C16:0) (PSSA160), EC 2.7.8.8
   CDP-1,2-dihexadecanoylglycerol + L-Serine => CMP + H+ + Phosphatidylserine (dihexadecanoyl, n-C16:0)  (cytosol)
   Genes: pssA

46. Phosphatidylserine decarboxylase (n-C16:0) (PSD160), EC 4.1.1.65
   H+ + Phosphatidylserine (dihexadecanoyl, n-C16:0) => CO2 + Phosphatidylethanolamine (dihexadecanoyl, n-C16:0)  (cytosol)
   Genes: psd

47. Acyl-phosphate:glycerol-3-phosphate acyltransferase (C16:1) (APG3PAT161)
   Glycerol 3-phosphate + Hexadecanoyl-phosphate (n-C16:1) => 1-hexadec-9-enoyl-sn-glycerol 3-phosphate + H+ + Phosphate  (cytosol)
   Genes: ygiH

48. 1-hexadec-7-enoyl-sn-glycerol 3-phosphate O-acyltransferase (n-C16:1) (AGPAT161), EC 2.3.1.51
   1-hexadec-9-enoyl-sn-glycerol 3-phosphate + Cis-hexadec-9-enoyl-[acyl-carrier protein] (n-C16:1) => Acyl carrier protein + 1,2-dihexadec-9-enoyl-sn-glycerol 3-phosphate  (cytosol)
   Genes: plsC

49. CDP-diacylglycerol synthetase (n-C16:1) (DASYN161), EC 2.7.7.41
   CTP + H+ + 1,2-dihexadec-9-enoyl-sn-glycerol 3-phosphate => CDP-1,2-dihexadec-9-enoylglycerol + Diphosphate  (cytosol)
   Genes: cdsA

50. CDP-Diacylglycerol pyrophostatase (n-C16:1) (CDAPPA161), EC 3.6.1.26
   CDP-1,2-dihexadec-9-enoylglycerol + H2O => CMP + 2 H+ + 1,2-dihexadec-9-enoyl-sn-glycerol 3-phosphate  (cytosol)
   Genes: cdh

51. Phosphatidate phosphatase (n-C16:1) (PAPA161)
   H2O + 1,2-dihexadec-9-enoyl-sn-glycerol 3-phosphate => 1,2-Diacyl-sn-glycerol (dihexadec-9-enoyl, n-C16:1) + Phosphate  (cytosol)
   Genes: pgpB

52. Diacylglycerol kinase (n-C16:1) (DAGK161)
   1,2-Diacyl-sn-glycerol (dihexadec-9-enoyl, n-C16:1) + ATP => ADP + H+ + 1,2-dihexadec-9-enoyl-sn-glycerol 3-phosphate  (cytosol)
   Genes: dgkA

53. Phosphatidylglycerol synthase (n-C16:1) (PGSA161), EC 2.7.8.5
   CDP-1,2-dihexadec-9-enoylglycerol + Glycerol 3-phosphate => CMP + H+ + Phosphatidylglycerophosphate (dihexadec-9-enoyl, n-C16:1)  (cytosol)
   Genes: pgsA

54. Phosphatidylglycerol phosphate phosphatase (n-C16:1) (PGPP161), EC 3.1.3.27
   H2O + Phosphatidylglycerophosphate (dihexadec-9-enoyl, n-C16:1) => Phosphatidylglycerol (dihexadec-9-enoyl, n-C16:1) + Phosphate  (cytosol)
   Genes: pgpB or pgpA

55. Cyclopropane fatty acid synthase (Phosphatidylglycerol, n-C16:0) (CFAS160G), EC 2.1.1.79
   2 S-Adenosyl-L-methionine + Phosphatidylglycerol (dihexadec-9-enoyl, n-C16:1) => 2 S-Adenosyl-L-homocysteine + Cyclopropane phosphatidylglycerol (dihexadec-9,10-cyclo-anoyl, n-C16:0 cyclo) + 2 H+  (cytosol)
   Genes: cfa

56. Lysophospholipase L2 (acyltransferase, 2-acyl-glycerophosphoethanolamine, n-C16:1) (LPLIPAL2ATE161)
   2-Acyl-sn-glycero-3-phosphoethanolamine (n-C16:1) + Phosphatidylglycerol (dihexadec-9-enoyl, n-C16:1) => Acyl phosphatidylglycerol (n-C16:1) + Sn-Glycero-3-phosphoethanolamine  (cytosol)
   Genes: pldB

57. Lysophospholipase L2 (acyltransferase, 2-acyl-glycerophosphoglycerol, n-C16:1) (LPLIPAL2ATG161)
   2-Acyl-sn-glycero-3-phosphoglycerol (n-C16:1) + Phosphatidylglycerol (dihexadec-9-enoyl, n-C16:1) => Acyl phosphatidylglycerol (n-C16:1) + Glycerophosphoglycerol  (cytosol)
   Genes: pldB

58. Phosphatidylserine syntase (n-C16:1) (PSSA161), EC 2.7.8.8
   CDP-1,2-dihexadec-9-enoylglycerol + L-Serine => CMP + H+ + Phosphatidylserine (dihexadec-9-enoyl, n-C16:1)  (cytosol)
   Genes: pssA

59. Phosphatidylserine decarboxylase (n-C16:1) (PSD161), EC 4.1.1.65
   H+ + Phosphatidylserine (dihexadec-9-enoyl, n-C16:1) => CO2 + Phosphatidylethanolamine (dihexadec-9enoyl, n-C16:1)  (cytosol)
   Genes: psd

60. Cyclopropane fatty acid synthase (Phosphatidylethanolamine, n-C16:0) (CFAS160E), EC 2.1.1.79
   2 S-Adenosyl-L-methionine + Phosphatidylethanolamine (dihexadec-9enoyl, n-C16:1) => 2 S-Adenosyl-L-homocysteine + Cyclopropane phosphatidylethanolamine (dihexadec-9,10-cyclo-anoyl, n-C16:0 cyclo) + 2 H+  (cytosol)
   Genes: cfa

61. Acyl-phosphate:glycerol-3-phosphate acyltransferase (C18:0) (APG3PAT180)
   Glycerol 3-phosphate + Octadecanoyl-phosphate (n-C18:0) => 1-octadecanoyl-sn-glycerol 3-phosphate + H+ + Phosphate  (cytosol)
   Genes: ygiH

62. 1-octadecanoyl-sn-glycerol 3-phosphate O-acyltransferase (n-C18:0) (AGPAT180), EC 2.3.1.51
   1-octadecanoyl-sn-glycerol 3-phosphate + Octadecanoyl-ACP (n-C18:0ACP) => Acyl carrier protein + 1,2-dioctadecanoyl-sn-glycerol 3-phosphate  (cytosol)
   Genes: plsC

63. CDP-diacylglycerol synthetase (n-C18:0) (DASYN180), EC 2.7.7.41
   CTP + H+ + 1,2-dioctadecanoyl-sn-glycerol 3-phosphate => CDP-1,2-dioctadecanoylglycerol + Diphosphate  (cytosol)
   Genes: cdsA

64. CDP-Diacylglycerol pyrophostatase (n-C18:0) (CDAPPA180), EC 3.6.1.26
   CDP-1,2-dioctadecanoylglycerol + H2O => CMP + 2 H+ + 1,2-dioctadecanoyl-sn-glycerol 3-phosphate  (cytosol)
   Genes: cdh

65. Phosphatidate phosphatase (n-C18:0) (PAPA180)
   H2O + 1,2-dioctadecanoyl-sn-glycerol 3-phosphate => 1,2-Diacyl-sn-glycerol (dioctadecanoyl, n-C18:0) + Phosphate  (cytosol)
   Genes: pgpB

66. Diacylglycerol kinase (n-C18:0) (DAGK180)
   1,2-Diacyl-sn-glycerol (dioctadecanoyl, n-C18:0) + ATP => ADP + H+ + 1,2-dioctadecanoyl-sn-glycerol 3-phosphate  (cytosol)
   Genes: dgkA

67. Phosphatidylglycerol synthase (n-C18:0) (PGSA180), EC 2.7.8.5
   CDP-1,2-dioctadecanoylglycerol + Glycerol 3-phosphate => CMP + H+ + Phosphatidylglycerophosphate (dioctadecanoyl, n-C18:0)  (cytosol)
   Genes: pgsA

68. Phosphatidylglycerol phosphate phosphatase (n-C18:0) (PGPP180), EC 3.1.3.27
   H2O + Phosphatidylglycerophosphate (dioctadecanoyl, n-C18:0) => Phosphatidylglycerol (dioctadecanoyl, n-C18:0) + Phosphate  (cytosol)
   Genes: pgpA or pgpB

69. Lysophospholipase L2 (acyltransferase, 2-acyl-glycerophosphoethanolamine, n-C18:0) (LPLIPAL2ATE180)
   2-Acyl-sn-glycero-3-phosphoethanolamine (n-C18:0) + Phosphatidylglycerol (dioctadecanoyl, n-C18:0) => Acyl phosphatidylglycerol (n-C18:0) + Sn-Glycero-3-phosphoethanolamine  (cytosol)
   Genes: pldB

70. Lysophospholipase L2 (acyltransferase, 2-acyl-glycerophosphoglycerol, n-C18:0) (LPLIPAL2ATG180)
   2-Acyl-sn-glycero-3-phosphoglycerol (n-C18:0) + Phosphatidylglycerol (dioctadecanoyl, n-C18:0) => Acyl phosphatidylglycerol (n-C18:0) + Glycerophosphoglycerol  (cytosol)
   Genes: pldB

71. Phosphatidylserine syntase (n-C18:0) (PSSA180), EC 2.7.8.8
   CDP-1,2-dioctadecanoylglycerol + L-Serine => CMP + H+ + Phosphatidylserine (dioctadecanoyl, n-C18:0)  (cytosol)
   Genes: pssA

72. Phosphatidylserine decarboxylase (n-C18:0) (PSD180), EC 4.1.1.65
   H+ + Phosphatidylserine (dioctadecanoyl, n-C18:0) => CO2 + Phosphatidylethanolamine (dioctadecanoyl, n-C18:0)  (cytosol)
   Genes: psd

73. Acyl-phosphate:glycerol-3-phosphate acyltransferase (C18:1) (APG3PAT181)
   Glycerol 3-phosphate + Octadecanoyl-phosphate (n-C18:1) => 1-octadec-11-enoyl-sn-glycerol 3-phosphate + H+ + Phosphate  (cytosol)
   Genes: ygiH

74. 1-octadec-7-enoyl-sn-glycerol 3-phosphate O-acyltransferase (n-C18:1) (AGPAT181), EC 2.3.1.51
   1-octadec-11-enoyl-sn-glycerol 3-phosphate + Cis-octadec-11-enoyl-[acyl-carrier protein] (n-C18:1) => Acyl carrier protein + 1,2-dioctadec-11-enoyl-sn-glycerol 3-phosphate  (cytosol)
   Genes: plsC

75. CDP-diacylglycerol synthetase (n-C18:1) (DASYN181), EC 2.7.7.41
   CTP + H+ + 1,2-dioctadec-11-enoyl-sn-glycerol 3-phosphate => CDP-1,2-dioctadec-11-enoylglycerol + Diphosphate  (cytosol)
   Genes: cdsA

76. CDP-Diacylglycerol pyrophostatase (n-C18:1) (CDAPPA181), EC 3.6.1.26
   CDP-1,2-dioctadec-11-enoylglycerol + H2O => CMP + 2 H+ + 1,2-dioctadec-11-enoyl-sn-glycerol 3-phosphate  (cytosol)
   Genes: cdh

77. Phosphatidate phosphatase (n-C18:1) (PAPA181)
   H2O + 1,2-dioctadec-11-enoyl-sn-glycerol 3-phosphate => 1,2-Diacyl-sn-glycerol (dioctadec-11-enoyl, n-C18:1) + Phosphate  (cytosol)
   Genes: pgpB

78. Diacylglycerol kinase (n-C18:1) (DAGK181)
   1,2-Diacyl-sn-glycerol (dioctadec-11-enoyl, n-C18:1) + ATP => ADP + H+ + 1,2-dioctadec-11-enoyl-sn-glycerol 3-phosphate  (cytosol)
   Genes: dgkA

79. Phosphatidylglycerol synthase (n-C18:1) (PGSA181), EC 2.7.8.5
   CDP-1,2-dioctadec-11-enoylglycerol + Glycerol 3-phosphate => CMP + H+ + Phosphatidylglycerophosphate (dioctadec-11-enoyl, n-C18:1)  (cytosol)
   Genes: pgsA

80. Phosphatidylglycerol phosphate phosphatase (n-C18:1) (PGPP181), EC 3.1.3.27
   H2O + Phosphatidylglycerophosphate (dioctadec-11-enoyl, n-C18:1) => Phosphatidylglycerol (dioctadec-11-enoyl, n-C18:1) + Phosphate  (cytosol)
   Genes: pgpB or pgpA

81. Cyclopropane fatty acid synthase (Phosphatidylglycerol, n-C18:0) (CFAS180G), EC 2.1.1.79
   2 S-Adenosyl-L-methionine + Phosphatidylglycerol (dioctadec-11-enoyl, n-C18:1) => 2 S-Adenosyl-L-homocysteine + Cyclopropane phosphatidylglycerol (dioctadec-11,12-cyclo-anoyl, n-C18:0 cyclo) + 2 H+  (cytosol)
   Genes: cfa

82. Lysophospholipase L2 (acyltransferase, 2-acyl-glycerophosphoethanolamine, n-C18:1) (LPLIPAL2ATE181)
   2-Acyl-sn-glycero-3-phosphoethanolamine (n-C18:1) + Phosphatidylglycerol (dioctadec-11-enoyl, n-C18:1) => Acyl phosphatidylglycerol (n-C18:1) + Sn-Glycero-3-phosphoethanolamine  (cytosol)
   Genes: pldB

83. Lysophospholipase L2 (acyltransferase, 2-acyl-glycerophosphoglycerol, n-C18:1) (LPLIPAL2ATG181)
   2-Acyl-sn-glycero-3-phosphoglycerol (n-C18:1) + Phosphatidylglycerol (dioctadec-11-enoyl, n-C18:1) => Acyl phosphatidylglycerol (n-C18:1) + Glycerophosphoglycerol  (cytosol)
   Genes: pldB

84. Phosphatidylserine syntase (n-C18:1) (PSSA181), EC 2.7.8.8
   CDP-1,2-dioctadec-11-enoylglycerol + L-Serine => CMP + H+ + Phosphatidylserine (dioctadec-11-enoyl, n-C18:1)  (cytosol)
   Genes: pssA

85. Phosphatidylserine decarboxylase (n-C18:1) (PSD181), EC 4.1.1.65
   H+ + Phosphatidylserine (dioctadec-11-enoyl, n-C18:1) => CO2 + Phosphatidylethanolamine (dioctadec-11-enoyl, n-C18:1)  (cytosol)
   Genes: psd

86. Cyclopropane fatty acid synthase (Phosphatidylethanolamine, n-C18:0) (CFAS180E), EC 2.1.1.79
   2 S-Adenosyl-L-methionine + Phosphatidylethanolamine (dioctadec-11-enoyl, n-C18:1) => 2 S-Adenosyl-L-homocysteine + Cyclopropane phosphatidylethanolamine (dioctadec-11,12-cyclo-anoyl, n-C18:0 cyclo) + 2 H+  (cytosol)
   Genes: cfa

87. Glycerol-3-phosphate acyltransferase (C12:0) (G3PAT120), EC 2.3.1.15
   Dodecanoyl-ACP (n-C12:0ACP) + Glycerol 3-phosphate => 1-dodecanoyl-sn-glycerol 3-phosphate + Acyl carrier protein  (cytosol)
   Genes: acpP and plsB

88. Glycerol-3-phosphate acyltransferase (C14:0) (G3PAT140), EC 2.3.1.15
   Glycerol 3-phosphate + Myristoyl-ACP (n-C14:0ACP) => 1-tetradecanoyl-sn-glycerol 3-phosphate + Acyl carrier protein  (cytosol)
   Genes: acpP and plsB

89. Glycerol-3-phosphate acyltransferase (C14:1) (G3PAT141), EC 2.3.1.15
   Glycerol 3-phosphate + Cis-tetradec-7-enoyl-[acyl-carrier protein] (n-C14:1) => 1-tetradec-7-enoyl-sn-glycerol 3-phosphate + Acyl carrier protein  (cytosol)
   Genes: acpP and plsB

90. Glycerol-3-phosphate acyltransferase (C16:0) (G3PAT160), EC 2.3.1.15
   Glycerol 3-phosphate + Palmitoyl-ACP (n-C16:0ACP) => 1-hexadecanoyl-sn-glycerol 3-phosphate + Acyl carrier protein  (cytosol)
   Genes: acpP and plsB

91. Glycerol-3-phosphate acyltransferase (C16:1) (G3PAT161), EC 2.3.1.15
   Glycerol 3-phosphate + Cis-hexadec-9-enoyl-[acyl-carrier protein] (n-C16:1) => 1-hexadec-9-enoyl-sn-glycerol 3-phosphate + Acyl carrier protein  (cytosol)
   Genes: acpP and plsB

92. Glycerol-3-phosphate acyltransferase (C18:0) (G3PAT180), EC 2.3.1.15
   Glycerol 3-phosphate + Octadecanoyl-ACP (n-C18:0ACP) => 1-octadecanoyl-sn-glycerol 3-phosphate + Acyl carrier protein  (cytosol)
   Genes: acpP and plsB

93. Glycerol-3-phosphate acyltransferase (C18:1) (G3PAT181), EC 2.3.1.15
   Glycerol 3-phosphate + Cis-octadec-11-enoyl-[acyl-carrier protein] (n-C18:1) => 1-octadec-11-enoyl-sn-glycerol 3-phosphate + Acyl carrier protein  (cytosol)
   Genes: acpP and plsB

94. Phosphatidylserine syntase (n-C14:0) (PSSA140)
   CDP-1,2-ditetradecanoylglycerol + L-Serine => CMP + H+ + Phosphatidylserine (ditetradecanoyl, n-C14:0)  (cytosol)
   Genes: pssA

95. Phosphatidylserine decarboxylase (n-C14:0) (PSD140)
   H+ + Phosphatidylserine (ditetradecanoyl, n-C14:0) => CO2 + Phosphatidylethanolamine (ditetradecanoyl, n-C14:0)  (cytosol)
   Genes: psd

96. Lysophospholipase L2 (acyltransferase, 2-acyl-glycerophosphoglycerol, n-C12:0) (LPLIPAL2ATG120)
   2-Acyl-sn-glycero-3-phosphoglycerol (n-C12:0) + Phosphatidylglycerol (didodecanoyl, n-C12:0) => Acyl phosphatidylglycerol (n-C12:0) + Glycerophosphoglycerol  (cytosol)
   Genes: pldB

97. Phosphatidylserine syntase (n-C12:0) (PSSA120), EC 2.7.8.8
   CDP-1,2-didodecanoylglycerol + L-Serine => CMP + H+ + Phosphatidylserine (didodecanoyl, n-C12:0)  (cytosol)
   Genes: pssA

98. Phosphatidylserine decarboxylase (n-C12:0) (PSD120), EC 4.1.1.65
   H+ + Phosphatidylserine (didodecanoyl, n-C12:0) => CO2 + Phosphatidylethanolamine (didodecanoyl, n-C12:0)  (cytosol)
   Genes: psd

99. Acylphosphatase (C12:0) (APH120)
   Dodecanoly-phosphate (n-C12:0) + H2O => Dodecanoate (n-C12:0) + 2 H+ + Phosphate  (cytosol)
   Genes: yccX

100. 2-acyl-glycerophospho-ethanolamine acyltransferase (n-C12:0) (2AGPEAT120)
   2-Acyl-sn-glycero-3-phosphoethanolamine (n-C12:0) + ATP + Dodecanoate (n-C12:0) => AMP + Phosphatidylethanolamine (didodecanoyl, n-C12:0) + Diphosphate  (cytosol)
   Genes: aas

101. 2-acyl-glycerophospho-glycerol acyltransferase (n-C12:0) (2AGPGAT120)
   2-Acyl-sn-glycero-3-phosphoglycerol (n-C12:0) + ATP + Dodecanoate (n-C12:0) => AMP + Phosphatidylglycerol (didodecanoyl, n-C12:0) + Diphosphate  (cytosol)
   Genes: aas

102. Acyl-(acyl carrier protein):phosphate acyltransferase (C14:0) (ACPPAT140)
   H+ + Myristoyl-ACP (n-C14:0ACP) + Phosphate => Acyl carrier protein + Tetradecanoyl-phosphate (n-C14:0)  (cytosol)
   Genes: acpP and plsX

103. Acylphosphatase (C14:0) (APH140)
   H2O + Tetradecanoyl-phosphate (n-C14:0) => 2 H+ + Phosphate + Tetradecanoate (n-C14:0)  (cytosol)
   Genes: yccX

104. 2-acyl-glycerophospho-ethanolamine acyltransferase (n-C14:0) (2AGPEAT140)
   2-Acyl-sn-glycero-3-phosphoethanolamine (n-C14:0) + ATP + Tetradecanoate (n-C14:0) => AMP + Phosphatidylethanolamine (ditetradecanoyl, n-C14:0) + Diphosphate  (cytosol)
   Genes: aas

105. 2-acyl-glycerophospho-glycerol acyltransferase (n-C14:0) (2AGPGAT140)
   2-Acyl-sn-glycero-3-phosphoglycerol (n-C14:0) + ATP + Tetradecanoate (n-C14:0) => AMP + Phosphatidylglycerol (ditetradecanoyl, n-C14:0) + Diphosphate  (cytosol)
   Genes: aas

106. Acyl-(acyl carrier protein):phosphate acyltransferase (C14:1) (ACPPAT141)
   H+ + Phosphate + Cis-tetradec-7-enoyl-[acyl-carrier protein] (n-C14:1) => Acyl carrier protein + Tetradecanoyl-phosphate (n-C14:1)  (cytosol)
   Genes: acpP and plsX

107. Acylphosphatase (C14:1) (APH141)
   H2O + Tetradecanoyl-phosphate (n-C14:1) => 2 H+ + Phosphate + Tetradecenoate (n-C14:1)  (cytosol)
   Genes: yccX

108. 2-acyl-glycerophospho-ethanolamine acyltransferase (n-C14:1) (2AGPEAT141)
   2-Acyl-sn-glycero-3-phosphoethanolamine (n-C14:1) + ATP + Tetradecenoate (n-C14:1) => AMP + Phosphatidylethanolamine (ditetradec-7-enoyl, n-C14:1) + Diphosphate  (cytosol)
   Genes: aas

109. 2-acyl-glycerophospho-glycerol acyltransferase (n-C14:1) (2AGPGAT141)
   2-Acyl-sn-glycero-3-phosphoglycerol (n-C14:1) + ATP + Tetradecenoate (n-C14:1) => AMP + Phosphatidylglycerol (ditetradec-7-enoyl, n-C14:1) + Diphosphate  (cytosol)
   Genes: aas

110. Acyl-(acyl carrier protein):phosphate acyltransferase (C16:0) (ACPPAT160)
   H+ + Palmitoyl-ACP (n-C16:0ACP) + Phosphate => Acyl carrier protein + Hexadecanoyl-phosphate (n-C16:0)  (cytosol)
   Genes: acpP and plsX

111. Acylphosphatase (C16:0) (APH160)
   H2O + Hexadecanoyl-phosphate (n-C16:0) => 2 H+ + Hexadecanoate (n-C16:0) + Phosphate  (cytosol)
   Genes: yccX

112. 2-acyl-glycerophospho-ethanolamine acyltransferase (n-C16:0) (2AGPEAT160), EC 2.3.1.40
   2-Acyl-sn-glycero-3-phosphoethanolamine (n-C16:0) + ATP + Hexadecanoate (n-C16:0) => AMP + Phosphatidylethanolamine (dihexadecanoyl, n-C16:0) + Diphosphate  (cytosol)
   Genes: aas

113. 2-acyl-glycerophospho-glycerol acyltransferase (n-C16:0) (2AGPGAT160)
   2-Acyl-sn-glycero-3-phosphoglycerol (n-C16:0) + ATP + Hexadecanoate (n-C16:0) => AMP + Phosphatidylglycerol (dihexadecanoyl, n-C16:0) + Diphosphate  (cytosol)
   Genes: aas

114. Acyl-(acyl carrier protein):phosphate acyltransferase (C16:1) (ACPPAT161)
   H+ + Cis-hexadec-9-enoyl-[acyl-carrier protein] (n-C16:1) + Phosphate => Acyl carrier protein + Hexadecanoyl-phosphate (n-C16:1)  (cytosol)
   Genes: acpP and plsX

115. Acylphosphatase (C16:1) (APH161)
   H2O + Hexadecanoyl-phosphate (n-C16:1) => 2 H+ + Hexadecenoate (n-C16:1) + Phosphate  (cytosol)
   Genes: yccX

116. 2-acyl-glycerophospho-ethanolamine acyltransferase (n-C16:1) (2AGPEAT161)
   2-Acyl-sn-glycero-3-phosphoethanolamine (n-C16:1) + ATP + Hexadecenoate (n-C16:1) => AMP + Phosphatidylethanolamine (dihexadec-9enoyl, n-C16:1) + Diphosphate  (cytosol)
   Genes: aas

117. 2-acyl-glycerophospho-glycerol acyltransferase (n-C16:1) (2AGPGAT161)
   2-Acyl-sn-glycero-3-phosphoglycerol (n-C16:1) + ATP + Hexadecenoate (n-C16:1) => AMP + Phosphatidylglycerol (dihexadec-9-enoyl, n-C16:1) + Diphosphate  (cytosol)
   Genes: aas

118. Acyl-(acyl carrier protein):phosphate acyltransferase (C18:0) (ACPPAT180)
   H+ + Octadecanoyl-ACP (n-C18:0ACP) + Phosphate => Acyl carrier protein + Octadecanoyl-phosphate (n-C18:0)  (cytosol)
   Genes: acpP and plsX

119. Acylphosphatase (C18:0) (APH180)
   H2O + Octadecanoyl-phosphate (n-C18:0) => 2 H+ + Octadecanoate (n-C18:0) + Phosphate  (cytosol)
   Genes: yccX

120. 2-acyl-glycerophospho-ethanolamine acyltransferase (n-C18:0) (2AGPEAT180), EC 2.3.1.40
   2-Acyl-sn-glycero-3-phosphoethanolamine (n-C18:0) + ATP + Octadecanoate (n-C18:0) => AMP + Phosphatidylethanolamine (dioctadecanoyl, n-C18:0) + Diphosphate  (cytosol)
   Genes: aas

121. 2-acyl-glycerophospho-glycerol acyltransferase (n-C18:0) (2AGPGAT180)
   2-Acyl-sn-glycero-3-phosphoglycerol (n-C18:0) + ATP + Octadecanoate (n-C18:0) => AMP + Phosphatidylglycerol (dioctadecanoyl, n-C18:0) + Diphosphate  (cytosol)
   Genes: aas

122. Acyl-(acyl carrier protein):phosphate acyltransferase (C18:1) (ACPPAT181)
   H+ + Cis-octadec-11-enoyl-[acyl-carrier protein] (n-C18:1) + Phosphate => Acyl carrier protein + Octadecanoyl-phosphate (n-C18:1)  (cytosol)
   Genes: acpP and plsX

123. Acylphosphatase (C18:1) (APH181)
   H2O + Octadecanoyl-phosphate (n-C18:1) => 2 H+ + Octadecenoate (n-C18:1) + Phosphate  (cytosol)
   Genes: yccX

124. 2-acyl-glycerophospho-ethanolamine acyltransferase (n-C18:1) (2AGPEAT181)
   2-Acyl-sn-glycero-3-phosphoethanolamine (n-C18:1) + ATP + Octadecenoate (n-C18:1) => AMP + Phosphatidylethanolamine (dioctadec-11-enoyl, n-C18:1) + Diphosphate  (cytosol)
   Genes: aas